CD8B: innate immunity interactions
Curated in InnateDB. Organism: Homo sapiens.

- GATA3 directly interacts with CD8B promoter (physical association; CD8B DNA). electrophoretic mobility supershift assay, T cell, T-lymphocyte cell line, PMID 11937547
- SATB1 directly interacts with CD8B promoter (direct interaction; CD8B DNA). electrophoretic mobility shift assay, PMID 11937547